Organism: Bos taurus
Type: enzyme
General function: Involved in endocytosis
Specific function: Involved in endocytosis.

## Associated metabolites
Glycine

Protein: Adaptin ear-binding coat-associated protein 1 (gene NECAP1, UniProt Q3T093, BMDBP02242)